Type: protein
Organism: Homo sapiens

Targets:
- [this protein] is a component of CyclinK/[this protein] (complex). PMID 22012619
- [this protein] up-regulates the activity of EIF4B by phosphorylation at Ser422. PMID 36882522
- [this protein] up-regulates the activity of EIF4EBP1 by phosphorylation at Thr46. PMID 36882522
- [this protein] up-regulates the activity of POLR2A by phosphorylation at Ser1693, Ser1948, Ser1882, Ser1721, Ser1665, Ser1924, Ser1763, Ser1917, Ser1868, Ser1651, Ser1735, Ser1644, Ser1861, Ser1784, Ser1623, Ser1875, Ser1878, Ser1931, Ser1910, Ser1672, Ser1896, Ser1941, Ser1616, Ser1889, Ser1714. PMID 32917631
- [this protein] destabilizes SERINC5 by phosphorylation at Ser360. PMID 34380030

Regulator: CDK13
Identifier: Q14004
Protein name: Cyclin-dependent kinase 13